expression of drosomycin ( Drosophila Toll-like receptor signaling )

Organism: Drosophila melanogaster
Source: INOH (Pathway Commons 12) P46

PMID: 12495727, 10409696

Steps, following the curated links (steps without a link are placed after those that make their inputs):

(1) Binding
drosomycin [chromatin] + Dorsal dimer [nucleus] -> Dorsal:drosomycin [nucleus]
Where:
  drosomycin = complex of coding region (IGS_0000077) (DNA), NF-kappaB binding sequence (IGS_0000010) (DNA)
  Dorsal dimer = complex of Dorsal (dl), Dorsal (dl)
  Dorsal:drosomycin = complex of Dorsal dimer, drosomycin
PMID: 10409696
Followed by: step 2

(2) Transcription
Template: coding region (IGS_0000077) (DNA) [chromatin]
Product: mRNA (IGS_0000040) [nucleus]
PMID: 12495727, 10409696

(3) Translation
Template: mRNA (IGS_0000040)
Product: Drosomycin (Drs)
Takes place in: cytosol
PMID: 12495727, 10409696

Participating genes (2): Drs, dl
Homo sapiens genes: IGS_0000010, IGS_0000040, IGS_0000077